MNXR133294: 1-deoxy-D-xylulose-5-phosphate reductoisomerase

Reaction: 1,1-Difluoro-1-deoxy-D-xylulose 5-phosphate + NADPH = 2-C-Difluoromethyl-D-erythritol 4-phosphate + NADP(+)
Not balanced or not checked.
Compounds:
- 1,1-Difluoro-1-deoxy-D-xylulose 5-phosphate (MNXM165403; sabiorkM:21239)
- NADPH (MNXM738702; chebi:57783), C21H26N7O17P3, charge -4, SMILES NC(=O)C1=CN([C@@H]2O[C@H](COP(=O)([O-])OP(=O)([O-])OC[C@H]3O[C@@H](N4C=NC5=C4N=CN=C5N)[C@H](OP(=O)([O-])[O-])[C@@H]3O)[C@@H](O)[C@H]2O)C=CC1
- 2-C-Difluoromethyl-D-erythritol 4-phosphate (MNXM165868; sabiorkM:21243)
- NADP(+) (MNXM5; chebi:58349), C21H25N7O17P3, charge -3, SMILES NC(=O)C1=CC=C[N+]([C@@H]2O[C@H](COP(=O)([O-])OP(=O)([O-])OC[C@H]3O[C@@H](N4C=NC5=C4N=CN=C5N)[C@H](OP(=O)([O-])[O-])[C@@H]3O)[C@@H](O)[C@H]2O)=C1
EC numbers: 1.1.1.267 (1-deoxy-D-xylulose-5-phosphate reductoisomerase)

The same reaction in each source database:
- SABIO-RK 7220: H+ + NADPH + 1,1-Difluoro-1-deoxy-D-xylulose 5-phosphate = NADP+ + 2-C-Difluoromethyl-D-erythritol 4-phosphate
